RAB5C: innate immunity interactions
Curated in InnateDB. Organism: Homo sapiens.

- RAB5C interacts with Stat3 (physical association). pull down, epithelial cell, embryonic kidney cell line, PMID 24013128